Organism: Borreliella afzelii (strain PKo) (Borrelia afzelii)

Member: Glucose-6-phosphate isomerase, gene pgi (BAPKO_0774), UniProt Q0SMC6, EC 5.3.1.9
  alpha-D-glucose 6-phosphate = beta-D-fructose 6-phosphate [RHEA:11816]
  Location: Cytoplasm
  Evidence for the pathway: by sequence model
Member: Triosephosphate isomerase, gene tpiA (BAPKO_0055), UniProt Q0SPB0, EC 5.3.1.1
  D-glyceraldehyde 3-phosphate = dihydroxyacetone phosphate [RHEA:18585]
  Location: Cytoplasm
  Evidence for the pathway: by sequence model

Pathway: gluconeogenesis (carbohydrate biosynthesis) in Borreliella afzelii (strain PKo) (Borrelia afzelii).
